Organism: Mus musculus

Ligands in cell-cell communication lists:
- Erbb2 (Receptor tyrosine-protein kinase erbB-2): listed by Baccin 2020, OmniPath ligrecextra; membrane ligand; curators' verdict: not expressed; PMID 10593938
- Klrd1 (Natural killer cells antigen CD94): listed by Baccin 2020, OmniPath ligrecextra; membrane ligand; curators' verdict: correct; PMID 9405670, 16189514, 8046333, 18083576, 18448674, 18332182; KEGG map 04650
- Aplp2 (Amyloid beta precursor like protein 2): listed by Baccin 2020; membrane ligand; curators' verdict: incorrect
- Klra1 (T-cell surface glycoprotein YE1/48): listed by Baccin 2020; membrane ligand; curators' verdict: correct; PMID 23596445
- Klrc1: listed by Baccin 2020; membrane ligand; curators' verdict: correct; KEGG map 04650

Receptor: H2-D1
Protein name: H-2 class I histocompatibility antigen, D-B alpha chain